Pathway figure: One possible pathway which regulates cell proliferation in response to strain on collagen
Paper: The effects of mechanical forces on intestinal physiology and pathology. Christopher P. Gayer, et al. Cell Signal. ;21(8):1237-1244. PMC2715958, Fig 1
Automatic matches of the figure's words to Homo sapiens gene names (unchecked): SRC, RAC1, AKT2, GSK3B

Caption: One possible pathway which regulates cell proliferation in response to strain on collagen. After PI3K is activated downstream in a Src-dependent fashion, the pathway diverges, and then re-converges on GSK. FAK, focal adhesion kinase; ERK, extracellular-related kinase; GSK, glycogen synthase kinase.
